Myo-inositol biosynthesis in Zea mays (Maize)

Class: Polyol metabolism

Sub-pathway: myo-inositol from D-glucose 6-phosphate
Step 1 of 2: Inositol-3-phosphate synthase, UniProt Q9FPK7, EC 5.5.1.4
  D-glucose 6-phosphate = 1D-myo-inositol 3-phosphate [RHEA:10716]
  Cofactors: NAD(+)
  Location: Cytoplasm, cytosol. Nucleus
